Relations of Homo sapiens PTGFRN in Comparative Toxicogenomics Database, through Pathway Commons
Pathway Commons computed the links between genes from records about chemicals. Many just mean that two genes share a chemical or a treatment in the cited papers.

PTGFRN has its expression controlled by NOG [PMID 27188386]; TGFB1 [PMID 30165855].
PTGFRN is affected by 17beta-estradiol [PMID 30165855]; Aflatoxin B2 alpha [PMID 30157460]; Bisphenol B [PMID 34186270]; Lactic Acid [PMID 30851411]; N(alpha)-methyl-L-tryptophan [PMID 31054353]; S-(1,2-dichlorovinyl)-L-cysteine [PMID 35811015]; acrylamide [PMID 32763439]; aflatoxin B1 [PMID 30157460]; all-trans-retinoic acid [PMID 33167477]; aristolochic acid A [PMID 33212167]; benzo[a]pyrene [PMID 27901495]; butanal [PMID 26079696]; carbamazepine [PMID 25979313]; cisplatin [PMID 27594783]; cyclosporin A [PMID 25562108]; dicrotophos [PMID 28302478]; dorsomorphin [PMID 27188386]; doxorubicin [PMID 29803840]; ivermectin [PMID 32959892]; lipopolysaccharide [PMID 35811015]; methyl methanesulfonate [PMID 23649840]; paracetamol [PMID 21420995, 33387578]; perfluorooctanoic acid [PMID 26879310]; progesterone [PMID 21795739, 23012394]; quercetin [PMID 19729006, 21632981].
PTGFRN is affected by ribonucleotide; sunitinib [PMID 31533062]; temozolomide [PMID 31758290]; testosterone [PMID 33359661]; valproic acid [PMID 23179753, 25979313, 26272509, 27188386].